Regulator: ICMT (isoprenylcysteine carboxyl methyltransferase)
Species: Homo sapiens
Database: CollecTRI2
Regulator class: candidate transcription cofactor
Content: signed links from curated resources and from text mining of abstracts (ExTRI2); counts in brackets are statements of an increase or a decrease

Activated targets (4):
- ALB (albumin): ExTRI2; PMID 12105862
- RAC1 (Rac family small GTPase 1): ExTRI2 (4 up, 0 down); PMID 15647276, 21346419
- VCAM1 (vascular cell adhesion molecule 1): ExTRI2; PMID 15647276
- CDKN2A (cyclin dependent kinase inhibitor 2A): ExTRI2; PMID 24216479

Targets with no sign in the literature, given a positive sign by the database's default rules (1):
- AGFG1 (ArfGAP with FG repeats 1): ExTRI2; PMID 16757321
